Organism: Variovorax paradoxus (strain S110)

Sub-pathway: L-valine from pyruvate
Step 2 of 4: Ketol-acid reductoisomerase (NADP(+)), gene ilvC (Vapar_2371), UniProt C5CYN9, EC 1.1.1.86
  (2R)-2,3-dihydroxy-3-methylbutanoate + NADP(+) = (2S)-2-acetolactate + NADPH + H(+) [RHEA:22068]
  (2R,3R)-2,3-dihydroxy-3-methylpentanoate + NADP(+) = (S)-2-ethyl-2-hydroxy-3-oxobutanoate + NADPH + H(+) [RHEA:13493]
  Cofactors: Mg(2+)
  Function: Involved in the biosynthesis of branched-chain amino acids (BCAA). Catalyzes an alkyl-migration followed by a ketol-acid reduction of (S)-2-acetolactate (S2AL) to yield (R)-2,3-dihydroxy-isovalerate. In the isomerase reaction, S2AL is rearranged via a Mg-dependent methyl migration to produce 3-hydroxy-3-methyl-2-ketobutyrate (HMKB). In the reductase reaction, this 2-ketoacid undergoes a metal-dependent reduction by NADPH to yield (R)-2,3-dihydroxy-isovalerate.
  Evidence for the pathway: by sequence model

Pathway: L-valine biosynthesis (amino-acid biosynthesis) in Variovorax paradoxus (strain S110).
